IREB2 (Homo sapiens): relations recorded in Comparative Toxicogenomics Database
Pathway Commons computed the links between genes from records about chemicals. Many just mean that two genes share a chemical or a treatment in the cited papers.

IREB2 has its expression controlled by NOG [PMID 27188386].
IREB2 is affected by (-)-demecolcine [PMID 23649840]; (-)-epigallocatechin 3-gallate [PMID 22079256]; 5-fluorouracil [PMID 16584549]; FR900359 [PMID 37730182]; Lactic Acid [PMID 30851411]; N(alpha)-methyl-L-tryptophan [PMID 31054353]; Resveratrol [PMID 23557933]; Vincristine [PMID 23649840]; acrolein [PMID 32699268]; alpha-pinene [PMID 32699268]; aristolochic acid A [PMID 33212167]; benzo[a]pyrene diol epoxide I [PMID 19150397]; bisphenol A [PMID 31601247]; butanal [PMID 26079696]; cadmium atom [PMID 35301059]; caffeine [PMID 35688186]; cisplatin [PMID 33969609]; cyclosporin A [PMID 25562108]; desferrioxamine B [PMID 10397746, 11054110, 16135072, 18073202]; dioxygen [PMID 33969609]; dorsomorphin [PMID 27188386]; etoposide [PMID 33969609]; formaldehyde [PMID 20655997]; graphene oxide [PMID 33219560, 33219583]; methapyrilene [PMID 28935588].
IREB2 is affected by methylarsonous acid [PMID 24625837]; methylmercury chloride [PMID 28001369]; ozone [PMID 32699268]; p-chloromercuribenzoic acid [PMID 26272509, 27188386]; paracetamol [PMID 21420995, 33387578]; phenylmercury acetate [PMID 26272509, 27188386]; potassium chromate [PMID 22079256]; potassium dichromate [PMID 23718831]; sunitinib [PMID 31533062]; valproic acid [PMID 23179753, 28001369, 29154799]; volatile organic compound [PMID 32699268]; zinc dichloride [PMID 18947441]; zoledronic acid [PMID 20977926].